microRNA: hsa-miR-3919
Species: Mus musculus
Database: miRTarBase
Content: experimentally tested microRNA to target interactions; genes are those of the organism named

Weak evidence from HITS-CLIP聽, PMID 24038734 (1):
- Tgfbr3 (transforming growth factor, beta receptor III)
